Reaction: 8 FADH2 [side 1] + 8 Vaccenyl coenzyme A [side 2] + CoA [side 1] = 8 FAD [side 1] + 9 R group 3 Coenzyme A [side 2]
Not balanced or not checked. Transport between compartments.
Compounds:
- FADH2 (MNXM1105762; chebi:58307), C27H33N9O15P2, charge -2, SMILES CC1=CC2=C(C=C1C)N(C[C@H](O)[C@H](O)[C@H](O)COP(=O)([O-])OP(=O)([O-])OC[C@H]1O[C@@H](N3C=NC4=C3N=CN=C4N)[C@H](O)[C@@H]1O)C1=C(N2)C(=O)NC(=O)N1
- Vaccenyl coenzyme A (MNXM4868; biggM:vacccoa), C39H68N7O17P3S, charge 0, SMILES CCCCCC/C=C\CCCCCCCCCC(=O)SCCN=C(O)CCN=C(O)C(O)C(C)(C)COP(=O)(O)OP(=O)(O)OC[C@H]1O[C@@H](N2C=NC3=C(N)N=CN=C32)[C@H](O)[C@@H]1OP(=O)(O)O
- CoA (MNXM727276; chebi:57287), C21H32N7O16P3S, charge -4, SMILES CC(C)(COP(=O)([O-])OP(=O)([O-])OC[C@H]1O[C@@H](N2C=NC3=C2N=CN=C3N)[C@H](O)[C@@H]1OP(=O)([O-])[O-])[C@@H](O)C(=O)NCCC(=O)NCCS
- FAD (MNXM1364149; chebi:57692), C27H33N9O15P2, charge 0, SMILES CC1=CC2=C(C=C1C)N(C[C@H](O)[C@H](O)[C@H](O)COP(=O)(O)OP(=O)(O)OC[C@H]1O[C@@H](N3C=NC4=C3N=CN=C4N)[C@H](O)[C@@H]1O)C1=NC(=O)NC(=O)C1=N2
- R group 3 Coenzyme A (MNXM162992; biggM:R3coa_cho)

The same reaction in each source database:
- BiGG: Flavin adenine dinucleotide oxidized [mitochondrion] + 1.125 R group 3 Coenzyme A [cytosol] = 0.125 Coenzyme A [mitochondrion] + Flavin adenine dinucleotide reduced [mitochondrion] + Vaccenyl coenzyme A [cytosol]

Names: R group artificial flux

Source identifiers: BiGG ARTFR33_cho
MetaNetX MNXR142650
